Large1 mouse PMID:16956587
Organism: Mus musculus
Type: Gene Ontology causal activity model
Gene products: Large1

Activities:
1. activity of Large1 [PMID 16956587]
   is causally upstream of or within principal sensory nucleus of trigeminal nerve development [PMID 16956587]
2. activity of Large1 [PMID 16956587]
   is causally upstream of or within neuron migration [PMID 16956587]